Reaction: Deacetylcolchicine + NADP(+) = (-)-demecolcine + NADPH
Not balanced or not checked.

The same reaction in each source database:
- ModelSEED: NADPH + Colcemid = NADP + Deacetylcolchicine

Names: RXN-9209.c

Source identifiers: ModelSEED rxn25452
MetaNetX MNXR177449
